ZNF383 (zinc finger protein 383)
Homo sapiens, CollecTRI

Content: signed transcription factor to target gene interactions collected from curated and text-mined resources

Repressed targets (1):
- JUN (Jun proto-oncogene, AP-1 transcription factor subunit): TRRUST; PMID 15964543
